Pathway: L-tryptophan biosynthesis
Organism: Caldivirga maquilingensis (strain ATCC 700844 / DSM 13496 / JCM 10307 / IC-167)

Class: Amino-acid biosynthesis

Sub-pathway: L-tryptophan from chorismate
Step 2 of 5: Anthranilate phosphoribosyltransferase, gene trpD (Cmaq_1045), UniProt A8MDL8, EC 2.4.2.18
  N-(5-phospho-beta-D-ribosyl)anthranilate + diphosphate = 5-phospho-alpha-D-ribose 1-diphosphate + anthranilate [RHEA:11768]
  Cofactors: Mg(2+)
  Evidence for the pathway: by sequence model
